IZH3 (SGD:S000004013)
Organism: Saccharomyces cerevisiae S288C
Type: Gene Ontology causal activity model

Annotated activities:
- IZH3 acts in intracellular zinc ion homeostasis [PMID 15060275]
- IZH3 has no recorded molecular function [GO_REF:0000015]
Other statements:
- IZH3 (located in endoplasmic reticulum) [PMID 26928762]